acyl-[acyl-carrier protein] thioesterase pathway (MetaCyc pathway; reactions matched in BKMS-react)

- oleoyl-[acyl-carrier-protein] hydrolase (EC 3.1.2.14) [Homo sapiens FASN, OLAH; Mus musculus Fasn, Olah; Saccharomyces cerevisiae S288C FAS1; Escherichia coli K-12 tesA; Arabidopsis thaliana FATA, FATA2]: fatty acyl-[acyl-carrier protein] + H2O = fatty acid + soluble [acyl-carrier protein] + H+
   note: natural substrates, generic, protein
   ids: MetaCyc RXN-7902
Gene names in square brackets are Swiss-Prot proteins with that EC number.